Polar amino acid ABC transporter complex
Organism: Escherichia coli K-12
Complex Portal accession: CPX-4329
Also called: HisJQMP complex
Assembly: Heteropentamer

High-affinity polar amino acid transporter. Member of the ATP-binding cassette (ABC) transporter family, prokaryote-type (PK-type) subfamily.

Properties: ATP-binding cassette (ABC) transporters are integral membrane proteins that actively transport molecules across the lipid membrane against a concentration gradient, using the energy derived from the hydrolysis of ATP. ABC transporters are composed of two transmembrane domains (TMDs) which are the integral membrane proteins and two nucleotide binding domain (NBDs) proteins associated with the TMDs on one side of the membrane. The TMDs form the transport channel and consist of several membrane-spanning alpha-helices. The NBDs bind and hydrolyse ATP. ATP binding induces conformational changes in the NBDs, forcing them into closer contact and forming the characteristic nucleotide sandwich dimer. This then causes a conformational change in the TMDs which results in the opening of the transport channel. The PK-type ABC transporters are importers that require additional periplasmic binding proteins to recruit substrates from the extracellular space and deliver them to the core transporter. Typically each component in PK-type ABC transporters is a separate protein, arising from an individual gene in an operon coding for the complete transporter.

Gene Ontology: membrane (GO:0016020); ATPase-coupled polar amino acid-transporter activity (GO:0015426); ATP binding (GO:0005524); high-affinity L-histidine transmembrane transporter activity (GO:0005291); amino acid import across plasma membrane (GO:0089718); ATP-binding cassette (ABC) transporter complex, substrate-binding subunit-containing (GO:0055052)

Components:
1. hisP (Histidine/lysine/arginine/ornithine transport ATP-binding protein HisP, UniProt P07109), 2 copies
2. argT (Lysine/arginine/ornithine-binding periplasmic protein, UniProt P09551), 1 copy
3. hisM (Histidine/lysine/arginine/ornithine transport system permease protein HisM, UniProt P0AEU3), 1 copy
4. hisQ (Histidine/lysine/arginine/ornithine transport system permease protein HisQ, UniProt P52094), 1 copy

Ligands: Polar amino acid (CHEBI:26167)
EC: 3.6.3
Evidence: biological system reconstruction evidence based on inference from background scientific knowledge used in manual assertion (ECO:0005547)
References: PMID 8801422, PMID 18634750